Regulon: NreC regulon
Organism: Staphylococcus capitis SK14
Source: RegPrecise 3
Regulator type: Transcription factor
Regulation mode: activator
Size: 12 genes in 3 operons
Method: comparative genomics reconstruction; positions are relative to the first gene's start codon
Biological process: Nitrate and nitrite respiration
Effector: NreB, sensor histidine kinase (Nitrate, Nitrite)
Regulator family: OmpR
Regulator locus tag: STACA0001_1086
Regulog: NreC - Staphylococcaceae

Regulated operons:
- nirR-nasD-nasE-nasF. Site: ATAAGGGTATTCCCTACT at -93 (score 5.6). Genes: nirR (STACA0001_1076): conserved protein, iron chelatase like; nasD (STACA0001_1077): assimilatory nitrite reductase, large subunit; nasE (STACA0001_1078): assimilatory nitrite reductase, small subunit; nasF (STACA0001_1079): uroporphyrin-III C-methyltransferase.
- narK. Site: TTAAGGGTAAATCCTTAT at -172 (score 5.2). Genes: narK (STACA0001_1087): nitrate-nitrite antiporter.
- narG-narH-narJ-narI-nreA-nreB-nreC. Site: ATTAGGTATTTCCCTAAT at -116 (score 5.6). Genes: narG (STACA0001_1080): respiratory nitrate reductase alpha chain; narH (STACA0001_1081): respiratory nitrate reductase beta chain; narJ (STACA0001_1082): respiratory nitrate reductase molybdenum cofactor assembly chaperone; narI (STACA0001_1083): respiratory nitrate reductase gamma chain; nreA (STACA0001_1084): nitrate reduction control protein, certain function is unclear; nreB (STACA0001_1085): nitrate respiration regulation two-component system, sensor histidine kinase; nreC (STACA0001_1086): nitrate respiration regulation two-component system, response regulator.
